Pathway: riboflavin biosynthesis
Organism: Chlamydia caviae (strain ATCC VR-813 / DSM 19441 / 03DC25 / GPIC) (Chlamydophila caviae)

Class: Cofactor biosynthesis

Sub-pathway: riboflavin from 2-hydroxy-3-oxobutyl phosphate and 5-amino-6-(D-ribitylamino)uracil
Step 1 of 2: 6,7-dimethyl-8-ribityllumazine synthase, gene ribH (CCA_00894), UniProt Q821P5, EC 2.5.1.78
  (2S)-2-hydroxy-3-oxobutyl phosphate + 5-amino-6-(D-ribitylamino)uracil = 6,7-dimethyl-8-(1-D-ribityl)lumazine + phosphate + 2 H2O + H(+) [RHEA:26152]
  Function: Catalyzes the formation of 6,7-dimethyl-8-ribityllumazine by condensation of 5-amino-6-(D-ribitylamino)uracil with 3,4-dihydroxy-2-butanone 4-phosphate. This is the penultimate step in the biosynthesis of riboflavin.
  Evidence for the pathway: by sequence model
